Ortholog: translation initiation factor 3 subunit C
KEGG ortholog K03252
Symbol: EIF3C

## Functional classification
KEGG Orthology (KO) > Brite Hierarchies > Protein families: genetic information processing > Translation factors
Translation factors > Eukaryotic type > Initiation factors > eIF-3

## Genes in model organisms
Homo sapiens (human): EIF3CL, EIF3C
Mus musculus (house mouse): Eif3c
Drosophila melanogaster (fruit fly): eIF3c
Caenorhabditis elegans (nematode): eif-3.C
Saccharomyces cerevisiae (budding yeast): NIP1
Arabidopsis thaliana (thale cress): TIF3C2, EIF3C
Rattus norvegicus (rat): Eif3c
Danio rerio (zebrafish): eif3c
Schizosaccharomyces pombe (fission yeast): tif303

## Cross-references
GO: 0003743

## References
Valasek L et al. The yeast eIF3 subunits TIF32/a, NIP1/c, and eIF5 make critical connections with the 40S ribosome in vivo. Genes Dev 17:786-99 (2003) doi:10.1101/gad.1065403
